talipexole
Homo sapiens, Comparative Toxicogenomics Database, MeSH C024763

Interactions in context:
- talipexole inhibits the reaction [Norepinephrine binds to and results in increased activity of ADRA2A protein] (PMID 10742289)
